hsa-miR-6886-3p
Homo sapiens, miRTarBase

Content: experimentally tested microRNA to target interactions; genes are those of the organism named

Weak evidence from HITS-CLIP, PMID 19536157 (22):
ATP2B4 ATP6V1A B4GALNT3 BSDC1 CRY2 CTC1 EDN2 EMCN FAM107A INKA2 MAPT NLGN2 NPTX2 NT5C OR1L8 ROBO4 RPS9 SCAMP2 SLC39A13 TRAF2 TXNL4A UBD

Weak evidence from HITS-CLIP, PMID 23313552 (3):
- ETV3 (ETS variant transcription factor 3)
- MICB (MHC class I polypeptide-related sequence B)
- SPTBN2 (spectrin beta, non-erythrocytic 2)

Weak evidence from HITS-CLIP, PMID 23824327 (15):
- TRIB2 (tribbles pseudokinase 2)
- ATP2A2 (ATPase sarcoplasmic/endoplasmic reticulum Ca2+ transporting 2)
- KNTC1 (kinetochore associated 1)
- SNX9 (sorting nexin 9)
- FBXO47 (F-box protein 47)
- POU2F1 (POU class 2 homeobox 1)
- MGLL (monoglyceride lipase)
- PRDM1 (PR/SET domain 1)
- ZNF442 (zinc finger protein 442)
- ARAP1 (ArfGAP with RhoGAP domain, ankyrin repeat and PH domain 1)
- GAPVD1 (GTPase activating protein and VPS9 domains 1)
- FAM180B (family with sequence similarity 180 member B)
- LHFPL2 (LHFPL tetraspan subfamily member 2)
- MGAT5 (alpha-1,6-mannosylglycoprotein 6-beta-N-acetylglucosaminyltransferase)
- SLC16A9 (solute carrier family 16 member 9)

Weak evidence from HITS-CLIP, PMID 28735896 (1):
- ZBTB34 (zinc finger and BTB domain containing 34)

Weak evidence from PAR-CLIP, PMID 20371350 (4):
- ADM (adrenomedullin)
- NUCLEOLIN (nucleolin multifunctional protein)
- SOX4 (SRY-box transcription factor 4)
- TRIM10 (tripartite motif containing 10)

Weak evidence from PAR-CLIP, PMID 21572407 (3):
- CDKN1A (cyclin dependent kinase inhibitor 1A)
- MRPL18 (mitochondrial ribosomal protein L18)
- NUBP1 (NUBP iron-sulfur cluster assembly factor 1, cytosolic)

Weak evidence from PAR-CLIP, PMID 22012620 (7):
ADCY7, CYP2C19, IRGQ, KCTD10, NOL9, OCIAD1, TBL1XR1

Weak evidence from PAR-CLIP, PMID 22291592 (1):
RALY

Weak evidence from PAR-CLIP, PMID 23446348 (1):
- SOCS5 (suppressor of cytokine signaling 5)

Weak evidence from PAR-CLIP, PMID 23592263 (2):
ATP2A3, SNRK

Weak evidence from PAR-CLIP, PMID 23708386 (1):
- SPPL3 (signal peptide peptidase like 3)

Weak evidence from PAR-CLIP, PMID 24398324 (1):
VAV3

Weak evidence from PAR-CLIP, PMID 26701625 (3):
- FBRS (fibrosin)
- PEA15 (proliferation and apoptosis adaptor protein 15)
- TOR2A (torsin family 2 member A)

Weak evidence from PAR-CLIP, PMID 27292025 (2):
UHMK1, ZNF648
